Curated chemical-gene interactions, Comparative Toxicogenomics Database
Organism: Xyrauchen texanus

The compound results in decreased expression of:
- CHRM1 (PMID 9827057)

Compound: Permethrin (MeSH D026023)
